A biochemical reaction

Equation:
ATP + 5-Oxoproline + 2 H2O <=> ADP + Orthophosphate + L-Glutamate

Compounds:
H2O (C00001, H2O)
ATP (C00002, C10H16N5O13P3)
ADP (C00008, C10H15N5O10P2)
Orthophosphate (C00009, H3PO4)
L-Glutamate (C00025, C5H9NO4)
5-Oxoproline (C01879, C5H7NO3)

Substrate-product pairs:
ATP / ADP (RC00002)
L-Glutamate / 5-Oxoproline (RC00553)

Pathways:
Glutathione metabolism (map00480)
Metabolic pathways (map01100)

This reaction is 5-oxo-L-proline amidohydrolase (ATP-hydrolysing).
KEGG reaction R00251

Enzymes:
5-oxoprolinase (ATP-hydrolysing) (EC 3.5.2.9)

Orthologs:
5-oxoprolinase (ATP-hydrolysing) (OPLAH, OXP1, K01469): human OPLAH; budding yeast OXP1; Arabidopsis OXP1
5-oxoprolinase (ATP-hydrolysing) subunit A (pxpA, K07160): E. coli pxpA
5-oxoprolinase (ATP-hydrolysing) subunit B (pxpB, K23123): E. coli pxpB
5-oxoprolinase (ATP-hydrolysing) subunit C (pxpC, K23124): E. coli pxpC

Cross-references:
RHEA: 10351
